UBC: innate immunity interactions
Curated in InnateDB. Organism: Homo sapiens.

- CALCOCO2 interacts with UBC (physical association). pull down, epithelial cell, embryonic kidney cell line, PMID 19285159; affinity chromatography technology, PMID 19820708; affinity chromatography technology, PMID 19285159; affinity chromatography technology, PMID 21890473; affinity chromatography technology, PMID 22053931; affinity chromatography technology, PMID 22505724; affinity chromatography technology, PMID 21963094; affinity chromatography technology, PMID 21906983; affinity chromatography technology, PMID 21139048; affinity chromatography technology, PMID 23000965; affinity chromatography technology, PMID 24816145; affinity chromatography technology, PMID 25147182
- CALCOCO2 physically interacts with UBC (physical interaction). protein array, PMID 19285159; pull down, PMID 19285159
- CCDC50 physically interacts with UBC (physical interaction). protein array, PMID 19285159; pull down, PMID 20654576; pull down, PMID 19285159; two hybrid, PMID 18029035
- DNAJB2 physically interacts with UBC (physical interaction). protein array, PMID 19285159; pull down, PMID 19285159; two hybrid, PMID 15936278
- EPN1 physically interacts with UBC (physical interaction). protein array, PMID 19285159; pull down, PMID 16497223; pull down, PMID 19285159; pull down, PMID 23314748
- EPN2 physically interacts with UBC (physical interaction). protein array, PMID 19285159; pull down, PMID 19285159
- IKBKG interacts with UBC (physical association). anti tag coimmunoprecipitation, PMID 16874300; anti bait coimmunoprecipitation, PMID 17363905; anti tag coimmunoprecipitation, PMID 17363905; pull down, epithelial cell, embryonic kidney cell line, PMID 19285159; affinity chromatography technology, PMID 12867425; affinity chromatography technology, PMID 14748687; affinity chromatography technology, PMID 14651848; affinity chromatography technology, PMID 17135271; affinity chromatography technology, PMID 16360037; affinity chromatography technology, PMID 18952891; affinity chromatography technology, PMID 20932475; affinity chromatography technology, PMID 21896478; affinity chromatography technology, PMID 19897484; affinity chromatography technology, PMID 16603398; affinity chromatography technology, PMID 21220427; affinity chromatography technology, PMID 19820708; affinity chromatography technology, PMID 20837477; affinity chromatography technology, PMID 20010814; affinity chromatography technology, PMID 19365808; affinity chromatography technology, PMID 21513986; affinity chromatography technology, PMID 17314283; affinity chromatography technology, PMID 15620648; affinity chromatography technology, PMID 21184742; affinity chromatography technology, PMID 22118674; affinity chromatography technology, PMID 21113135; affinity chromatography technology, PMID 20164171; affinity chromatography technology, PMID 18620544; affinity chromatography technology, PMID 17728323; affinity chromatography technology, PMID 21862596; affinity chromatography technology, PMID 19285159; affinity chromatography technology, PMID 19033441; affinity chromatography technology, PMID 21862579; affinity chromatography technology, PMID 21890473; affinity chromatography technology, PMID 21458669; affinity chromatography technology, PMID 21097508; affinity chromatography technology, PMID 22505724; affinity chromatography technology, PMID 23032187; affinity chromatography technology, PMID 19880420; affinity chromatography technology, PMID 19763089; affinity chromatography technology, PMID 20724660; affinity chromatography technology, PMID 16547522; affinity chromatography technology, PMID 22605335; affinity chromatography technology, PMID 19373254; affinity chromatography technology, PMID 21803029; affinity chromatography technology, PMID 19854204; affinity chromatography technology, PMID 21139048; affinity chromatography technology, PMID 16497931; affinity chromatography technology, PMID 21963094; affinity chromatography technology, PMID 21906983; affinity chromatography technology, PMID 18212736; affinity chromatography technology, PMID 17363905; affinity chromatography technology, PMID 21811235; affinity chromatography technology, PMID 16874300; affinity chromatography technology, PMID 22732732; affinity chromatography technology, PMID 14695475; affinity chromatography technology, PMID 23000965; affinity chromatography technology, PMID 23575687; affinity chromatography technology, PMID 23746843; affinity chromatography technology, PMID 23102662; affinity chromatography technology, PMID 23732909; affinity chromatography technology, PMID 23807287; affinity chromatography technology, PMID 23986494; affinity chromatography technology, PMID 24100029; affinity chromatography technology, PMID 24270572; affinity chromatography technology, PMID 24456201; affinity chromatography technology, PMID 24270048; affinity chromatography technology, PMID 24586659; affinity chromatography technology, PMID 24469399; affinity chromatography technology, PMID 24491438; affinity chromatography technology, PMID 24832601; affinity chromatography technology, PMID 24816145; affinity chromatography technology, PMID 23131831; affinity chromatography technology, PMID 24957606; affinity chromatography technology, PMID 25152375; affinity chromatography technology, PMID 24457965
- IKBKG physically interacts with UBC (physical interaction). protein array, PMID 19285159; pull down, PMID 18216269; pull down, PMID 19675569; pull down, PMID 21113135; pull down, PMID 20010814; pull down, PMID 20959607; pull down, PMID 18931663; unspecified method, PMID 19033441; pull down, PMID 21212807; pull down, PMID 19285159; pull down, PMID 17702576; pull down, PMID 19303852; pull down, PMID 19422324; pull down, PMID 21622647; pull down, PMID 21153314; unspecified method, PMID 19763089; pull down, PMID 19373254; pull down, PMID 23746843; enzymatic study, PMID 21455180; pull down, PMID 25296760
- N4BP1 physically interacts with UBC (physical interaction). protein array, PMID 19285159; pull down, PMID 19285159
- NSFL1C physically interacts with UBC (physical interaction). protein array, PMID 19285159; pull down, PMID 19285159
- OPTN physically interacts with UBC (physical interaction). protein array, PMID 19285159; pull down, PMID 19285159; pull down, PMID 17702576
- RAD18 physically interacts with UBC (physical interaction). protein array, PMID 19285159; pull down, PMID 19850743; pull down, PMID 19285159; pull down, PMID 17550899; pull down, PMID 25162118
- RIOK3 interacts with UBC (physical association). pull down, epithelial cell, embryonic kidney cell line, PMID 19285159; affinity chromatography technology, PMID 16196087; affinity chromatography technology, PMID 19285159; affinity chromatography technology, PMID 21890473; affinity chromatography technology, PMID 22505724; affinity chromatography technology, PMID 21906983; affinity chromatography technology, PMID 21139048; affinity chromatography technology, PMID 21963094; affinity chromatography technology, PMID 24816145
- RIOK3 physically interacts with UBC (physical interaction). protein array, PMID 19285159; pull down, PMID 19285159
- RNF114 physically interacts with UBC (physical interaction). protein array, PMID 19285159; pull down, PMID 19285159; pull down, PMID 18364390; enzymatic study, PMID 21571784
- SQSTM1 physically interacts with UBC (physical interaction). pull down, PMID 12857745; protein array, PMID 19285159; pull down, PMID 19427866; pull down, PMID 19850743; two hybrid, PMID 21900206; pull down, PMID 19285159; unspecified method, PMID 19049332; pull down, PMID 15340068; pull down, PMID 19931284; unspecified method, PMID 18083707; pull down, PMID 15176995; pull down, PMID 21903097; two hybrid, PMID 8702753; pull down, PMID 23314748; pull down, PMID 24642144; pull down, PMID 25042851
- TAX1BP1 physically interacts with UBC (physical interaction). pull down, PMID 18239685; protein array, PMID 19285159; pull down, PMID 19285159
- TNIP1 physically interacts with UBC (physical interaction). protein array, PMID 19285159; pull down, PMID 19285159; pull down, PMID 23032186
- TOLLIP physically interacts with UBC (physical interaction). protein array, PMID 19285159; pull down, PMID 19285159; pull down, PMID 23314748; pull down, PMID 23880770; pull down, PMID 12628920; pull down, PMID 25042851
- TTC3 interacts with UBC (physical association). pull down, epithelial cell, embryonic kidney cell line, PMID 19285159; affinity chromatography technology, PMID 19285159; affinity chromatography technology, PMID 21890473; affinity chromatography technology, PMID 21139048
- TTC3 physically interacts with UBC (physical interaction). protein array, PMID 19285159; pull down, PMID 19285159
- UBAP1 physically interacts with UBC (physical interaction). protein array, PMID 19285159; pull down, PMID 19285159
- UBC interacts with N4BP1 (physical association). pull down, epithelial cell, embryonic kidney cell line, PMID 19285159; affinity chromatography technology, PMID 20233849; affinity chromatography technology, PMID 19285159; affinity chromatography technology, PMID 21890473; affinity chromatography technology, PMID 22505724; affinity chromatography technology, PMID 21139048; affinity chromatography technology, PMID 21906983; affinity chromatography technology, PMID 23000965; affinity chromatography technology, PMID 25147182
- UBC interacts with RNF114 (physical association). pull down, epithelial cell, embryonic kidney cell line, PMID 19285159; affinity chromatography technology, PMID 21987572; affinity chromatography technology, PMID 16196087; affinity chromatography technology, PMID 19285159; affinity chromatography technology, PMID 21890473; affinity chromatography technology, PMID 22505724; affinity chromatography technology, PMID 21906983; affinity chromatography technology, PMID 21963094; affinity chromatography technology, PMID 21139048; affinity chromatography technology, PMID 23000965; affinity chromatography technology, PMID 25015289; affinity chromatography technology, PMID 25165885
- UBC interacts with ZFAND3 (physical association). pull down, epithelial cell, embryonic kidney cell line, PMID 19285159; affinity chromatography technology, PMID 19285159
- UBC physically interacts with CBLB (physical interaction). protein array, PMID 19285159; pull down, PMID 19880507; pull down, PMID 18596201; pull down, PMID 19285159; pull down, PMID 16007098; pull down, PMID 22158902; enzymatic study, PMID 14661060
- UBC physically interacts with CUEDC2 (physical interaction). protein array, PMID 19285159; pull down, PMID 19285159
- UBC physically interacts with GGA1 (physical interaction). protein array, PMID 19285159; pull down, PMID 14660606; pull down, PMID 19285159; two hybrid, PMID 15143060
- UBC physically interacts with PSMD4 (physical interaction). far western blotting, PMID 8570649; protein array, PMID 19285159; pull down, PMID 12095625; pull down, PMID 14585839; pull down, PMID 15826667; pull down, PMID 16862145; pull down, PMID 16799550; pull down, PMID 20059542; surface plasmon resonance, PMID 19798103; pull down, PMID 19796170; pull down, PMID 19240029; pull down, PMID 20542005; pull down, PMID 19285159; pull down, PMID 16007098; pull down, PMID 12938929; pull down, PMID 23314748; pull down, PMID 8570649
- UBC physically interacts with RAD23A (physical interaction). protein array, PMID 19285159; pull down, PMID 16799550; pull down, PMID 16405905; pull down, PMID 19850743; pull down, PMID 19620964; unspecified method, PMID 15949443; pull down, PMID 19285159; pull down, PMID 22428841; pull down, PMID 16007098; pull down, PMID 15004330; pull down, PMID 17408689; pull down, PMID 12938929; pull down, PMID 12643283; pull down, PMID 22542781; pull down, PMID 23314748
- UBC physically interacts with TNFAIP3 (physical interaction). protein array, PMID 19285159; pull down, PMID 19285159; pull down, PMID 23032186; pull down, PMID 23032187; enzymatic study, PMID 20622874; enzymatic study, PMID 23827681
- UBC physically interacts with TNIP2 (physical interaction). protein array, PMID 19285159; pull down, PMID 19285159; enzymatic study, PMID 19373254; unspecified method, PMID 19763089; pull down, PMID 19373254
- UBC physically interacts with USP5 (physical interaction). protein array, PMID 19285159; pull down, PMID 18482987; pull down, PMID 22216260; enzymatic study, PMID 22216260; pull down, PMID 19285159; pull down, PMID 22428841; pull down, PMID 22878415; pull down, PMID 16007098; enzymatic study, PMID 20622874; enzymatic study, PMID 19373254; pull down, PMID 8841133; pull down, PMID 23314748; unspecified method, PMID 23287719
- UBFD1 physically interacts with UBC (physical interaction). protein array, PMID 19285159; pull down, PMID 19285159
- UBL7 physically interacts with UBC (physical interaction). protein array, PMID 19285159; pull down, PMID 19285159
- UBXN1 physically interacts with UBC (physical interaction). protein array, PMID 19285159; pull down, PMID 20351172; pull down, PMID 19285159
- ZFAND3 physically interacts with UBC (physical interaction). protein array, PMID 19285159; pull down, PMID 19285159
- ZFAND6 interacts with UBC (physical association). pull down, epithelial cell, embryonic kidney cell line, PMID 19285159; affinity chromatography technology, PMID 19285159; affinity chromatography technology, PMID 21890473; affinity chromatography technology, PMID 22505724; affinity chromatography technology, PMID 21963094; affinity chromatography technology, PMID 24816145
- ZFAND6 physically interacts with UBC (physical interaction). protein array, PMID 19285159; pull down, PMID 19285159; pull down, PMID 23314748